EC 2.7.1.193: protein-Npi-phosphohistidine-N-acetyl-D-glucosamine phosphotransferase (BRENDA)
Reaction: [protein]-Npi-phospho-L-histidine + N-acetyl-D-glucosamine[side 1] = [protein]-L-histidine + N-acetyl-D-glucosamine 6-phosphate[side 2]
Class: Transferases > Transferring phosphorus-containing groups > Phosphotransferases with an alcohol group as acceptor
Synonyms: cbe4532, EII permease, EIICBANag, EIINag, enzyme II specific for N-acetylglucosamine, enzyme IIN-acetylglucosamine, enzyme IInag, GlcNAc 6-P deacetylase, GlcNAc PTS, GlcNAc-specific enzyme II, GlcNAc-specific phosphotransferase system transporter, GlcNAc6P-specific transporter of the GlcNAc PTS, N-acetyl-D-glucosamine PTS permease, N-acetylglucosamine-specific transporter nNag, nagE, phosphoenolpyruvate:N-acetylglucosamine phosphotransferase system, ptsN
KEGG pathways: Amino sugar and nucleotide sugar metabolism

Peri, K.G.; Waygood, E.B. Sequence of cloned enzyme IIN-acetylglucosamine of the phosphoenolpyruvate:N-acetylglucosamine phosphotransferase system of Escherichia coli (1988), Biochemistry, 27, 6054-6061.
Organisms: Escherichia coli
Natural substrates and products: [protein]-Npi-phospho-L-histidine + N-acetyl-D-glucosamine[side 1] -> [protein]-L-histidine + N-acetyl-D-glucosamine 6-phosphate[side2]
Subunits: x * 65000, SDS-PAGE
Molecular weight: 65000 Da (x * 65000, SDS-PAGE)
Names used: enzyme IIN-acetylglucosamine; enzyme IInag; nagE; phosphoenolpyruvate:N-acetylglucosamine phosphotransferase system

Plumbridge, J. An alternative route for recycling of N-acetylglucosamine from peptidoglycan involves the N-acetylglucosamine phosphotransferase system in Escherichia coli (2009), J. Bacteriol., 191, 5641-5647.
Organisms: Escherichia coli, Escherichia coli JW0662
Natural substrates and products: [protein]-Npi-phospho-L-histidine + N-acetyl-D-glucosamine[side 1] -> [protein]-L-histidine + N-acetyl-D-glucosamine 6-phosphate[side2] [Escherichia coli, Escherichia coli JW0662]
Function: metabolism (the nagE-encoded enzyme makes an important contribution to the recycling of peptidoglycan) [Escherichia coli]
Cloning: expressed in Escherichia coli IBPC590 cells [Escherichia coli]
Names used: GlcNAc6P-specific transporter of the GlcNAc PTS [Escherichia coli]; nagE [Escherichia coli]

Al Makishah, N.H.; Mitchell, W.J. Dual substrate specificity of an N-acetylglucosamine phosphotransferase system in Clostridium beijerinckii (2013), Appl. Environ. Microbiol., 79, 6712-6718.
Organisms: Clostridium beijerinckii, Clostridium beijerinckii NCIMB8052
Natural substrates and products: [protein]-Npi-phospho-L-histidine + N-acetyl-D-glucosamine[side 1] -> [protein]-L-histidine + N-acetyl-D-glucosamine 6-phosphate[side2] [Clostridium beijerinckii, Clostridium beijerinckii NCIMB8052]
Inhibitors (-): D-glucose [Clostridium beijerinckii]; not inhibited by chitobiose [Clostridium beijerinckii]
Cloning: expressed in Escherichia coli JW0665-1 cells [Clostridium beijerinckii]
Names used: cbe4532 [Clostridium beijerinckii]; GlcNAc PTS [Clostridium beijerinckii]; nagE [Clostridium beijerinckii]

Matano, C.; Uhde, A.; Youn, J.W.; Maeda, T.; Clermont, L.; Marin, K.; Kraemer, R.; Wendisch, V.F.; Seibold, G.M. Engineering of Corynebacterium glutamicum for growth and L-lysine and lycopene production from N-acetyl-glucosamine (2014), Appl. Microbiol. Biotechnol., 98, 5633-5643.
Organisms: Corynebacterium glyciniphilum
Natural substrates and products: [protein]-Npi-phospho-L-histidine + N-acetyl-D-glucosamine[side 1] -> [protein]-L-histidine + N-acetyl-D-glucosamine 6-phosphate[side2]
Cloning: expressed in Corynebacterium glutamicum and Escherichia coli strain LR2-168
Names used: EII permease; GlcNAc 6-P deacetylase; nagE

Yamano, N.; Oura, N.; Wang, J.; Fujishima, S. Cloning and sequencing of the genes for N-acetylglucosamine use that construct divergent operons (nagE-nagAC) from Vibrio cholerae Non-O1 (1997), Biosci. Biotechnol. Biochem., 61, 1349-1353.
Organisms: Vibrio cholerae serotype O1, Vibrio cholerae serotype O1 non-O1 1148A
Natural substrates and products: [protein]-Npi-phospho-L-histidine + N-acetyl-D-glucosamine[side 1] -> [protein]-L-histidine + N-acetyl-D-glucosamine 6-phosphate[side2] [Vibrio cholerae serotype O1, Vibrio cholerae serotype O1 non-O1 1148A]
Expression: up-regulated (transcriptionally induced in the presence of N-acetylglucosamine and cAMP) [Vibrio cholerae serotype O1]
Cloning: expressed in Escherichia coli strain JM109 [Vibrio cholerae serotype O1]
Names used: N-acetylglucosamine-specific transporter nNag [Vibrio cholerae serotype O1]; nagE [Vibrio cholerae serotype O1]

Rogers, M.J.; Ohgi, T.; Plumbridge, J.; Soell, D. Nucleotide sequences of the Escherichia coli nagE and nagB genes: the structural genes for the N-acetylglucosamine transport protein of the bacterial phosphoenolpyruvate: sugar phosphotransferase system and for glucosamine-6-phosphate deaminase (1988), Gene, 62, 197-207.
Organisms: Escherichia coli
Protein: nagE (P09323)
Natural substrates and products: [protein]-Npi-phospho-L-histidine + N-acetyl-D-glucosamine[side 1] -> [protein]-L-histidine + N-acetyl-D-glucosamine 6-phosphate[side2]
Localisation: membrane
Subunits: x * 68700, calculated from amino acid sequence
Molecular weight: 68700 Da (x * 68700, calculated from amino acid sequence)
Cloning: expressed in Escherichia coli IBPC463 cells
Names used: enzyme IInag; GlcNAc-specific enzyme II; nagE; ptsN

Vogler, A.P.; Lengeler, J.W. Comparison of the sequences of the nagE operons from Klebsiella pneumoniae and Escherichia coli K12: enhanced variability of the enzyme IIN-acetylglucosamine in regions connecting functional domains (1991), Mol. Gen. Genet., 230, 270-276.
Organisms: Escherichia coli, Klebsiella pneumoniae, Klebsiella pneumoniae KAY2051
Protein: nagE (P09323) [Escherichia coli]; nagE (P45604) [Klebsiella pneumoniae, Klebsiella pneumoniae KAY2051]
Natural substrates and products: [protein]-Npi-phospho-L-histidine + N-acetyl-D-glucosamine[side 1] -> [protein]-L-histidine + N-acetyl-D-glucosamine 6-phosphate[side2] [Escherichia coli, Klebsiella pneumoniae, Klebsiella pneumoniae KAY2051]
Names used: EIINag [Escherichia coli, Klebsiella pneumoniae]; enzyme II specific for N-acetylglucosamine [Escherichia coli, Klebsiella pneumoniae]; nagE [Escherichia coli, Klebsiella pneumoniae]

Plumbridge, J. DNA binding sites for the Mlc and NagC proteins: regulation of nagE, encoding the N-acetylglucosamine-specific transporter in Escherichia coli (2001), Nucleic Acids Res., 29, 506-514.
Organisms: Escherichia coli
Protein: nagE (P09323)
Natural substrates and products: [protein]-Npi-phospho-L-histidine + N-acetyl-D-glucosamine[side 1] -> [protein]-L-histidine + N-acetyl-D-glucosamine 6-phosphate[side2]
Expression: down-regulated (protein NagC represses the enzyme expression)
Names used: EIICBANag; GlcNAc-specific phosphotransferase system transporter; nagE